Organism: Homo sapiens

Subunits
Set1/Ash2 histone methyltransferase complex subunit ASH2 (ASH2L, UniProt Q9UBL3). Component of the Set1/Ash2 histone methyltransferase (HMT) complex, a complex that specifically methylates 'Lys-4' of histone H3, but not if the neighboring 'Lys-9' residue is already methylated. As part of the MLL1/MLL complex it is involved in methylation and dimethylation at 'Lys-4' of histone H3. May function as a transcriptional regulator. May play a role in hematopoiesis.
Host cell factor 1 (HCFC1, UniProt P51610). Involved in control of the cell cycle. Also antagonizes transactivation by ZBTB17 and GABP2; represses ZBTB17 activation of the p15(INK4b) promoter and inhibits its ability to recruit p300. Coactivator for EGR2 and GABP2. Tethers the chromatin modifying Set1/Ash2 histone H3 'Lys-4' methyltransferase (H3K4me) and Sin3 histone deacetylase (HDAC) complexes (involved in the activation and repression of transcription, respectively) together. Component of a THAP1/THAP3-HCFC1-OGT complex that is required for the regulation of the transcriptional activity of RRM1. As part of the NSL complex it may be involved in acetylation of nucleosomal histone H4 on several lysine residues. In case of human herpes simplex virus (HSV) infection, HCFC1 forms a multiprotein-DNA complex with the viral transactivator protein VP16 and POU2F1 thereby enabling the transcription of the viral immediate early genes.
Menin (MEN1, UniProt O00255). Essential component of a MLL/SET1 histone methyltransferase (HMT) complex, a complex that specifically methylates 'Lys-4' of histone H3 (H3K4). Functions as a transcriptional regulator. Binds to the TERT promoter and represses telomerase expression. Plays a role in TGFB1-mediated inhibition of cell-proliferation, possibly regulating SMAD3 transcriptional activity. Represses JUND-mediated transcriptional activation on AP1 sites, as well as that mediated by NFKB subunit RELA. Positively regulates HOXC8 and HOXC6 gene expression. May be involved in normal hematopoiesis through the activation of HOXA9 expression (By similarity). May be involved in DNA repair.
Histone-lysine N-methyltransferase MLL (MLL, UniProt Q03164), EC 2.1.1.43. Histone methyltransferase that plays an essential role in early development and hematopoiesis. Catalytic subunit of the MLL1/MLL complex, a multiprotein complex that mediates both methylation of 'Lys-4' of histone H3 (H3K4me) complex and acetylation of 'Lys-16' of histone H4 (H4K16ac). In the MLL1/MLL complex, it specifically mediates H3K4me, a specific tag for epigenetic transcriptional activation. Has weak methyltransferase activity by itself, and requires other component of the MLL1/MLL complex to obtain full methyltransferase activity. Has no activity toward histone H3 phosphorylated on 'Thr-3', less activity toward H3 dimethylated on 'Arg-8' or 'Lys-9', while it has higher activity toward H3 acetylated on 'Lys-9'. Required for transcriptional activation of HOXA9. Promotes PPP1R15A-induced apoptosis.
Retinoblastoma-binding protein 5 (RBBP5, UniProt Q15291). In embryonic stem (ES) cells, plays a crucial role in the differentiation potential, particularly along the neural lineage, regulating gene induction and H3 'Lys-4' methylation at key developmental loci, including that mediated by retinoic acid (By similarity). As part of the MLL1/MLL complex, involved in mono-, di- and trimethylation at 'Lys-4' of histone H3. Histone H3 'Lys-4' methylation represents a specific tag for epigenetic transcriptional activation.
Heparin cofactor 2 (SERPIND1, UniProt P05546). Peptides at the N-terminal of HC-II have chemotactic activity for both monocytes and neutrophils
WD repeat-containing protein 5 (WDR5, UniProt P61964). Contributes to histone modification. May position the N-terminus of histone H3 for efficient trimethylation at 'Lys-4'. As part of the MLL1/MLL complex it is involved in methylation and dimethylation at 'Lys-4' of histone H3. H3 'Lys-4' methylation represents a specific tag for epigenetic transcriptional activation. As part of the NSL complex it may be involved in acetylation of nucleosomal histone H4 on several lysine residues. May regulate osteoblasts differentiation.

Enzyme or complex: MLL-HCF complex